Pathway figure: EndMT Regulation by Small RNAs in Diabetes-Associated Fibrotic Conditions: Potential Link With Oxidative Stress
Paper: EndMT Regulation by Small RNAs in Diabetes-Associated Fibrotic Conditions: Potential Link With Oxidative Stress. Roberta Giordo, et al. Front Cell Dev Biol. 2021;9:683594. PMC8170089, F1
Automatic matches of the figure's words to Homo sapiens gene names (unchecked): SMAD2, ZEB2, ROCK1, ROCK2, DPP4, IFNG, NOTCH2, TGFBR2

Caption: Anti-fibrotic miRNAs in diabetic complications. miR-142-3p and miR-200b inhibit EndMT by inactivating the TGF-β-SMAD pathway. The antifibrotic activity of miR-200b is played by down-regulating the TGF-β/SMAD pathway coactivator p300. miR-497 suppresses TGF-β-induced EndMT by ROCK1 and ROCK2 inactivation. The overexpression of DPP-4 is associated with the suppression of the miR-29s family anti-fibrotic activity. However, both linagliptin and AcSDKP suppresses EndMT by restoring miR-29 and miR-let-7s activities. Furthermore, miR-448-3p inhibits EndMT via DPP-4 suppression. AcSDKP upregulates the antifibrotic miR-let-7 which suppresses TGFβR1 and TGFβ signaling. The block of TGFβ signaling results in up-regulation of miR-29 gene expression, which in turn causes FGFR1 phosphorylation. FGFR1 phosphorylation is critical for miR-let-7 production. miR-29 can also target the profibrotic IFNY blocking its inhibitory action toward FGFR1. The miR-29s family inhibits high glucose-induced EndMT by down-regulating Notch2, which is also suppressed by miR-18a-5p. However, DPP-4 inhibitor and AcSDKP suppresses EndMT by restoring of miR-29 and miR-let-7s activities. Furthermore, miR-448-3p inhibit EndMT via DPP-4 suppression. The miR-29s family inhibits high glucose-induced EndMT by the downregulation of Notch2 which is also suppressed by miR-18a-5p. High glucose-induced EndMT is also suppressed by miR-221/222 family, via the negative regulation of Wnt/β-catenin, and by miR-202-5p via inhibition of TGFβR2/TGFβ signaling pathway. Pro-fibrotic miRNAs are showed in dark, anti-fibrotic miRNAs in red.
